EC 1.1.1.239: 3alpha(17beta)-hydroxysteroid dehydrogenase (NAD+) (BRENDA) (part 2 of 5)

Inhibitors (-):
- development of potent and selective indomethacin analogues for the inhibition of AKR1C3 in castrate-resistant prostate cancer, overview. Increasing the length of the aliphatic side chain of indomethacin from -ethyl to -propyl leads to a 2fold reduction in AKR1C3 potency, but the compound retained 257fold selectivity for AKR1C3 over AKR1C2; Homo sapiens [Liedtke 2013]
- no or poor inhibition by 7-hydroxyflavone, chrysin, quercetin, genistein, galangin, lithocholic acid, and zearalenone; Mesocricetus auratus [Endo 2015]
- screening of baccharin analogues as selective inhibitors against type 5 17beta-hydroxysteroid dehydrogenase (AKR1C3), selectivity versus AKR1C2; Homo sapiens [Zang 2015]
- (2E)-3-(3,3-dimethyl-3,4-dihydro-2H-1-benzopyran-6-yl)prop-2-enoate; Homo sapiens [Zang 2015]
- (2E)-3-(4-bromophenyl)-2-[4-(methylsulfonyl)phenyl]prop-2-enoic acid 93.3% inhibition at 0.1 mM; Homo sapiens [Gazvoda 2013]
- (2E)-3-(4-ethylphenyl)-2-[4-(methylsulfonyl)phenyl]prop-2-enoic acid 89.1% inhibition at 0.1 mM; Homo sapiens [Gazvoda 2013]
- (2E)-3-(4-methylphenyl)-2-[4-(methylsulfonyl)phenyl]prop-2-enoic acid 92.7% inhibition at 0.1 mM; Homo sapiens [Gazvoda 2013]
- (2E)-3-[3-(3-methylbut-2-en-1-yl)-4-[(3-phenylpropanoyl)oxy]phenyl]prop-2-enoate; Homo sapiens [Zang 2015]
- (2E)-3-[3-(3-methylbut-2-en-1-yl)-4-[(3-phenylpropanoyl)oxy]phenyl]prop-2-enoic acid (i.e. baccharin, a component of Brazilian propolis, exhibits a high inhibitory potency and selectivity for AKR1C3 over other AKR1C isoforms. When the cinnamic acid group of baccharin is esterified, there is a dramatic decrease in potency and selectivity for AKR1C3 in comparison to baccharin. Low or submicromolar inhibition is observed when the 3-prenyl group of baccharin is removed, and the selectivity over AKR1C2 is low. Inhibition of NAD+ dependent oxidation of S-tetralol); Homo sapiens [Zang 2015]
- (2E)-3-[4-(acetyloxy)-3-(3-methylbut-2-en-1-yl)phenyl]prop-2-enoate; Homo sapiens [Zang 2015]
- (2E)-3-[4-(acetyloxy)-3-(3-methylbut-2-en-1-yl)phenyl]prop-2-enoic acid; Homo sapiens [Zang 2015]
- (2E)-3-[4-(benzoyloxy)phenyl]prop-2-enoic acid; Homo sapiens [Zang 2015]
- (2E)-3-[4-(methylsulfanyl)phenyl]-2-[4-(methylsulfonyl)phenyl]prop-2-enoic acid 93.5% inhibition at 0.1 mM; Homo sapiens [Gazvoda 2013]
- (2E)-3-[4-(pyridine-4-carbonyloxy)phenyl]prop-2-enoic acid; Homo sapiens [Zang 2015]
- (2E)-3-[4-hydroxy-3-(3-methylbut-2-en-1-yl)phenyl]prop-2-enoate (37% inhibition at 0.010 mM); Homo sapiens [Zang 2015]
- (2E)-3-prop-2-enoic acid; Homo sapiens [Zang 2015]
- (4-chlorophenyl)(5-methoxy-2-methyl-1H-indol-1-yl)methanone; Homo sapiens [Liedtke 2013]
- (E)-3-(3-((3-phenylpropanoyl)oxy)phenyl)acrylic acid; Homo sapiens [Zang 2015]
- (Z/E)-3-(4-((3-phenylpropanoyl)oxy)phenyl)acrylic acid; Homo sapiens [Zang 2015]
- (Z/E)-tert-butyl 3-(4-(3-phenylpropanoyloxy)phenyl)acrylate; Homo sapiens [Zang 2015]
- 1-(4-[[(2R)-2-methylpiperidin-1-yl]sulfonyl]phenyl)-1,3-dihydro-2H-pyrrol-2-one IC50 value in HCT-116 cells engineered to over-express AKR1C3 is 11 nM; Homo sapiens [Heinrich 2013]
- 1-(4-[[(2R,6S)-2,6-dimethylpiperidin-1-yl]sulfonyl]phenyl)pyrrolidin-2-one IC50 value in HCT-116 cells engineered to over-express AKR1C3 is 22 nM; Homo sapiens [Heinrich 2013]
- 1-[4-(3,4-dihydroisoquinolin-2(1H)-ylsulfonyl)phenyl]pyrrolidin-2-one IC50 value in HCT-116 cells engineered to over-express AKR1C3 is 24 nM; Homo sapiens [Heinrich 2013]
- 17alpha-methyltestosterone (competitive inhibition); Streptomyces exfoliatus [Markert 1975]
- 17beta-estradiol (0.175 mM, 25-40% inhibition of testosterone oxidation); Phascolarctos cinereus [Stupans 2000]
- 2'-des-methyl-indomethacin (the cofactor binding cavity of AKR1C3 is not perturbed upon binding of the inhibitor); Homo sapiens [Liedtke 2013]
- 2-(2,4-dioxo-1,3-thiazolidin-5-yl)-N-(2-hydroxyphenyl)acetamide (inhibitor is about 1000times more selective for isoform AKR1C3 over AKR1C2, and selectivity is even higher when compared with AKR1C1 and AKR1C4); Homo sapiens [Brozic 2012]
- 2-[1-(4-chlorobenzoyl)-5-methoxy-1H-indol-3-yl]-N-(2-methylbenzene-1-sulfonyl)acetamide; Homo sapiens [Liedtke 2013]
- 2-[1-(4-chlorobenzoyl)-5-methoxy-1H-indol-3-yl]-N-(4-cyanobenzene-1-sulfonyl)acetamide; Homo sapiens [Liedtke 2013]
- 2-[1-(4-chlorobenzoyl)-5-methoxy-1H-indol-3-yl]-N-(4-fluorobenzene-1-sulfonyl)acetamide; Homo sapiens [Liedtke 2013]
- 2-[1-(4-chlorobenzoyl)-5-methoxy-1H-indol-3-yl]-N-(4-methoxybenzene-1-sulfonyl)acetamide; Homo sapiens [Liedtke 2013]
- 2-[1-(4-chlorobenzoyl)-5-methoxy-1H-indol-3-yl]-N-(4-methylbenzene-1-sulfonyl)acetamide; Homo sapiens [Liedtke 2013]
- 2-[1-(4-chlorobenzoyl)-5-methoxy-1H-indol-3-yl]-N-(4-phenoxybenzene-1-sulfonyl)acetamide; Homo sapiens [Liedtke 2013]
- 2-[1-(4-chlorobenzoyl)-5-methoxy-1H-indol-3-yl]-N-(5-chlorothiophene-2-sulfonyl)acetamide; Homo sapiens [Liedtke 2013]
- 2-[1-(4-chlorobenzoyl)-5-methoxy-1H-indol-3-yl]-N-(methanesulfonyl)acetamide; Homo sapiens [Liedtke 2013]
- 2-[1-(4-chlorobenzoyl)-5-methoxy-1H-indol-3-yl]-N-(naphthalene-2-sulfonyl)acetamide; Homo sapiens [Liedtke 2013]
- 2-[1-(4-chlorobenzoyl)-5-methoxy-1H-indol-3-yl]-N-(trifluoromethanesulfonyl)acetamide; Homo sapiens [Liedtke 2013]
- 2-[1-(4-chlorobenzoyl)-5-methoxy-1H-indol-3-yl]-N-[3-(trifluoromethyl)benzene-1-sulfonyl]acetamide; Homo sapiens [Liedtke 2013]
- 2-[1-(4-chlorobenzoyl)-5-methoxy-1H-indol-3-yl]-N-[4-(propan-2-yl)benzene-1-sulfonyl]acetamide; Homo sapiens [Liedtke 2013]
- 2-[1-(4-chlorobenzoyl)-5-methoxy-1H-indol-3-yl]-N-[4-(trifluoromethyl)benzene-1-sulfonyl]acetamide; Homo sapiens [Liedtke 2013]
- 2-[1-(4-chlorobenzoyl)-5-methoxy-2-methyl-1H-indol-3-yl]-N-(trifluoromethanesulfonyl)acetamide; Homo sapiens [Liedtke 2013]
- 2-[[(3-hydroxyphenyl)carbonyl]amino]-4,5-dimethoxybenzoic acid; Homo sapiens [Sinreih 2012]
- 2-[[(3-hydroxyphenyl)carbonyl]amino]-5-nitrobenzoic acid; Homo sapiens [Sinreih 2012]
- 21-hydroxypregn-4-ene-3,20-dione (0.010 mM, 73% inhibition); Mesocricetus auratus [Ohmura 1990]
- 3-((4-nitronaphthalen-1-yl)amino)benzoic acid (inhibitor nanomolar potency and selective inhibition of isoform AKR1C3 but also acts as an androgen receptor antagonist. It inhibits 5alpha-dihydrotestosterone stimulated androgen receptor reporter gene activity with an IC50 value of 4.7 microM and produces a concentration dependent reduction in androgen receptor levels in prostate cancer cells); Homo sapiens [Chen 2012]
- 3-(3,4-dihydroisoquinolin-2(1H)-ylsulfonyl)benzoate; Homo sapiens [Liedtke 2013]
- 3-(5-methoxy-2-methyl-1H-indol-3-yl)propanoic acid; Homo sapiens [Liedtke 2013]
- 3-(phenylamino)benzoic acid; Homo sapiens [Liedtke 2013]
- 3-[(4-nitrophenyl)amino]benzoic acid 94fold selectivity for the inhibition of isoform AKR1C3 over AKR1C2; Homo sapiens [Adeniji 2011]
- 3-[1-(4-chlorobenzoyl)-2-ethyl-5-methoxy-1H-indol-3-yl]propanoic acid; Homo sapiens [Liedtke 2013]
- 3-[1-(4-chlorobenzoyl)-3-ethyl-5-methoxy-1H-indol-2-yl]propanoic acid; Homo sapiens [Liedtke 2013]
- 3-[1-(4-chlorobenzoyl)-5-fluoro-2-methyl-1H-indol-3-yl]propanoic acid; Homo sapiens [Liedtke 2013]
- 3-[1-(4-chlorobenzoyl)-5-methoxy-2-methyl-1H-indol-3-yl]propanoic acid; Homo sapiens [Liedtke 2013]
- 3-[1-(4-chlorobenzoyl)-5-methoxy-3-methyl-1H-indol-2-yl]-2,2-dimethylpropanoic acid; Homo sapiens [Liedtke 2013]
- 3-[1-(4-chlorobenzoyl)-5-methoxy-3-methyl-1H-indol-2-yl]-2-methylpropanoic acid; Homo sapiens [Liedtke 2013]
- 3-[1-(4-chlorobenzoyl)-5-methoxy-3-methyl-1H-indol-2-yl]-N-(2-methylbenzene-1-sulfonyl)propanamide; Homo sapiens [Liedtke 2013]
- 3-[1-(4-chlorobenzoyl)-5-methoxy-3-methyl-1H-indol-2-yl]-N-(4-methylbenzene-1-sulfonyl)propanamide; Homo sapiens [Liedtke 2013]
- 3-[1-(4-chlorobenzoyl)-5-methoxy-3-methyl-1H-indol-2-yl]-N-(5-chlorothiophene-2-sulfonyl)propanamide; Homo sapiens [Liedtke 2013]
- 3-[1-(4-chlorobenzoyl)-5-methoxy-3-methyl-1H-indol-2-yl]-N-(methanesulfonyl)-2-methylpropanamide; Homo sapiens [Liedtke 2013]
- 3-[1-(4-chlorobenzoyl)-5-methoxy-3-methyl-1H-indol-2-yl]-N-(methanesulfonyl)propanamide; Homo sapiens [Liedtke 2013]
- 3-[1-(4-chlorobenzoyl)-5-methoxy-3-methyl-1H-indol-2-yl]-N-(naphthalene-2-sulfonyl)propanamide; Homo sapiens [Liedtke 2013]
- 3-[1-(4-chlorobenzoyl)-5-methoxy-3-methyl-1H-indol-2-yl]-N-(trifluoromethanesulfonyl)propanamide; Homo sapiens [Liedtke 2013]
- 3-[1-(4-chlorobenzoyl)-5-methoxy-3-methyl-1H-indol-2-yl]-N-[4-(propan-2-yl)benzene-1-sulfonyl]propanamide; Homo sapiens [Liedtke 2013]
- 3-[1-(4-chlorobenzoyl)-5-methoxy-3-methyl-1H-indol-2-yl]-N-[4-(trifluoromethoxy)benzene-1-sulfonyl]propanamide; Homo sapiens [Liedtke 2013]
- 3-[1-(4-chlorobenzoyl)-5-methoxy-3-methyl-1H-indol-2-yl]-N-[4-(trifluoromethyl)benzene-1-sulfonyl]propanamide; Homo sapiens [Liedtke 2013]
- 3-[1-(4-chlorobenzoyl)-5-methoxy-3-methyl-1H-indol-2-yl]propanoic acid; Homo sapiens [Liedtke 2013]
- 3-[[4-(methoxymethyl)phenyl]amino]benzoic acid 360fold selectivity for the inhibition of isoform AKR1C3 over AKR1C2; Homo sapiens [Adeniji 2011]
- 3-[[4-(trifluoromethyl)phenyl]amino]benzoic acid (in complex with AKR1C3. Compound adopts a similar binding orientation as flufenamic acid, however, its phenylamino ring projects deeper into a subpocket and confers selectivity over the other AKR1C isoforms); Homo sapiens [Chen 2012]
- 3-[[4-(trifluoromethyl)phenyl]amino]benzoic acid 250fold selectivity for the inhibition of isoform AKR1C3 over AKR1C2; Homo sapiens [Adeniji 2011]
- 3-phenoxybenzoic acid inhibitor carboxylic acid binds to the oxyanion site, in which the carboxylate group very closely overlays the acetate molecule found in other AKR1C3 structures and forms hydrogen bonds to the enzyme catalytic residues His117 and Tyr55, as well as to a conserved water network located in and near the SP3 subpocket. The 3-phenoxy ring extends into the SP1 subpocket and makes van der Waals contacts with the aromatic residues Phe306, Phe311 and Tyr319 that line the pocket; Homo sapiens [Jackson 2012]
- 3a-phenyl-2,3,3a,4-tetrahydro-1H-pyrrolo[1,2-a]benzimidazol-1-one (inhibitor shows 17fold and 30fold selectivity against isoforms AKR1C2 and AKR1C1, respectively, and much higher selectivity against AKR1C4); Homo sapiens [Brozic 2012]
- 3beta-cyclohexylethyl-androsterone (potent inhibitor); Homo sapiens [Ngatcha 2006]
- 3beta-n-hexyl-androsterone (potent inhibitor); Homo sapiens [Ngatcha 2006]
- 3beta-phenylethyl-androsterone (potent inhibitor); Homo sapiens [Ngatcha 2006]
- 4-[1-(4-chlorobenzoyl)-5-methoxy-3-methyl-1H-indol-2-yl]butanoic acid; Homo sapiens [Liedtke 2013]
- 5-bromo-2-[[(3-hydroxyphenyl)carbonyl]amino]benzoic acid; Homo sapiens [Sinreih 2012]
- 5-chloro-2-[[(3-hydroxyphenyl)carbonyl]amino]benzoic acid; Homo sapiens [Sinreih 2012]
- 5-methoxy-3-(2-oxobutyl)-1H-indole-1-carboxylic acid; Homo sapiens [Liedtke 2013]
- 5alpha-Androstan-3beta-ol-17-one (0.005 mM, 55% inhibition); Mesocricetus auratus [Ohmura 1990]
- 5alpha-pregnan-3beta-ol-20-one (0.005 mM, 52% inhibition); Mesocricetus auratus [Ohmura 1990]
- 5beta-androstan-3,17-dione (product inhibition, forward reaction); Mesocricetus auratus [Sawada 1991]
- 5beta-androstan-3beta-ol-17-one (0.005 mM, 87% inhibition); Mesocricetus auratus [Ohmura 1990]
- 5beta-dihydrotestosterone (product inhibition, reverse reaction); Mesocricetus auratus [Sawada 1991]
- 5beta-Pregnan-3beta-ol-20-one (0.005 mM, 81% inhibition); Mesocricetus auratus [Ohmura 1990]
- 6-methoxy-9-[3-(trifluoromethyl)benzoyl]-2,3,4,9-tetrahydro-1H-carbazole-3-carboxylic acid; Homo sapiens [Liedtke 2013]
- 7-hydroxyflavone (0.007 mM, 50% inhibition, oxidation of androstandiol); Homo sapiens [Krazeisen 2001]
- 9-(4-chlorobenzoyl)-6-methoxy-2,3,4,9-tetrahydro-1H-carbazole-2-carboxylic acid; Homo sapiens [Liedtke 2013]
- 9-(4-chlorobenzoyl)-6-methoxy-2,3,4,9-tetrahydro-1H-carbazole-3-carboxylic acid; Homo sapiens [Liedtke 2013]
- 9-(4-chlorobenzoyl)-N-(methanesulfonyl)-6-methoxy-2,3,4,9-tetrahydro-1H-carbazole-3-carboxamide; Homo sapiens [Liedtke 2013]
- [1-(4-chlorobenzoyl)-5-fluoro-1H-indol-3-yl]acetic acid; Homo sapiens [Liedtke 2013]
- [1-(4-chlorobenzoyl)-5-fluoro-2-methyl-1H-indol-3-yl]acetic acid; Homo sapiens [Liedtke 2013]
- [1-(4-chlorobenzoyl)-5-methoxy-1H-indol-3-yl]acetic acid; Homo sapiens [Liedtke 2013]
- [1-(4-chlorobenzoyl)-5-methoxy-2-propyl-1H-indol-3-yl]acetic acid; Homo sapiens [Liedtke 2013]
- [1-(4-fluorobenzoyl)-5-methoxy-1H-indol-3-yl]acetic acid; Homo sapiens [Liedtke 2013]
- [1-(4-fluorobenzoyl)-5-methoxy-2-methyl-1H-indol-3-yl]acetic acid; Homo sapiens [Liedtke 2013]
- [1-[4-(chloromethyl)benzoyl]-5-methoxy-2-methyl-1H-indol-3-yl]acetic acid; Homo sapiens [Liedtke 2013]
- [5-fluoro-2-methyl-1-[3-(trifluoromethyl)benzoyl]-1H-indol-3-yl]acetic acid; Homo sapiens [Liedtke 2013]
- [5-methoxy-1-(4-methoxybenzoyl)-2-methyl-1H-indol-3-yl]acetic acid; Homo sapiens [Liedtke 2013]
- [5-methoxy-1-[3-(trifluoromethyl)benzoyl]-1H-indol-3-yl]acetic acid; Homo sapiens [Liedtke 2013]
- [5-methoxy-1-[4-(trifluoromethyl)benzoyl]-1H-indol-3-yl]acetic acid; Homo sapiens [Liedtke 2013]
- [5-methoxy-2-methyl-1-(4-methylbenzoyl)-1H-indol-3-yl]acetic acid; Homo sapiens [Liedtke 2013]
- [5-methoxy-2-methyl-1-[3-(trifluoromethyl)benzoyl]-1H-indol-3-yl]acetic acid; Homo sapiens [Liedtke 2013]
- [5-methoxy-2-methyl-1-[4-(trifluoromethyl)benzoyl]-1H-indol-3-yl]acetic acid; Homo sapiens [Liedtke 2013]
- abietic acid (0.010 mM, 50% inhibition, oxidation of androstandiol); Homo sapiens [Krazeisen 2001]
- Ag+ (0.1 mM, complete inhibition); Cavia porcellus [Endahl 1960]
- androstendione; Streptomyces exfoliatus [Markert 1975]
- baccharin; Homo sapiens [Liedtke 2013]
- biochain A (0.014 mM, 50% inhibition, reduction of androst-4-ene-3,17-dione, 0.008 mM, oxidation of androstanediol); Homo sapiens [Krazeisen 2001]
- chrysin (0.010 mM, 50% inhibition, oxidation of androstandiol); Homo sapiens [Krazeisen 2001]
- Cibacron blue; Mesocricetus auratus [Sawada 1991]
- coumestrol (0.005 mM, 50% inhibition, reduction of androst-4-ene-3,17-dione, 0.011 mM, 50% inhibition, oxidation of androstanediol); Homo sapiens [Krazeisen 2001]
- CuCl2 (1 mM, complete inhibition); Cavia porcellus [Endahl 1960]
- dexamethasone (0.10 mM, 39% inhibition); Mesocricetus auratus [Ohmura 1990]
- Dienstrol (0.010 mM, 60% inhibition); Mesocricetus auratus [Ohmura 1990]
- FeCl3 (10 mM, 46% inhibition); Cavia porcellus [Endahl 1960]
- ferulic acid; Homo sapiens [Zang 2015]
- Hexestrol; Mesocricetus auratus [Endo 2015]
- Hexestrol (competitive; competitive); Oryctolagus cuniculus [Endo 2013]
- Hexoestrol; Mesocricetus auratus [Sawada 1991]
- Hexoestrol (0.010 mM, 62% inhibition); Mesocricetus auratus [Ohmura 1990]
- Hg2+ (0.1 mM, complete inhibition); Cavia porcellus [Endahl 1960]
- hinokitiol; Mesocricetus auratus [Endo 2015]
- hinokitiol (competitive; competitive); Oryctolagus cuniculus [Endo 2013]
- icarisid II; Oryctolagus cuniculus [Endo 2013]
- ikarisoside A (competitive; competitive); Oryctolagus cuniculus [Endo 2013]
- indomethacin; Homo sapiens [Liedtke 2013]
- indomethacin (0.10 mM, 67% inhibition); Mesocricetus auratus [Ohmura 1990]
- kaempferol; Oryctolagus cuniculus [Endo 2013]
- kaempferol (0.008 mM, 50% inhibition, oxidation of androstandiol); Homo sapiens [Krazeisen 2001]
- m-coumaric acid; Homo sapiens [Zang 2015]
- Medroxyprogesterone acetate (0.010 mM, 22% inhibition); Mesocricetus auratus [Ohmura 1990]
- methyl 5-methoxy-3-(2-oxobutyl)-1H-indole-1-carboxylate; Homo sapiens [Liedtke 2013]
- methyl [1-(4-chlorobenzoyl)-5-methoxy-1H-indol-3-yl]acetate; Homo sapiens [Liedtke 2013]
- methyl [1-(4-chlorobenzoyl)-5-methoxy-2-methyl-1H-indol-3-yl]acetate; Homo sapiens [Liedtke 2013]
- methyl [5-methoxy-1-(4-methoxybenzoyl)-2-methyl-1H-indol-3-yl]acetate; Homo sapiens [Liedtke 2013]
- methyl [5-methoxy-2-methyl-1-(4-methylbenzoyl)-1H-indol-3-yl]acetate; Homo sapiens [Liedtke 2013]
- N-(4-acetylbenzene-1-sulfonyl)-2-[1-(4-chlorobenzoyl)-5-methoxy-1H-indol-3-yl]acetamide; Homo sapiens [Liedtke 2013]
- N-(4-acetylbenzene-1-sulfonyl)-3-[1-(4-chlorobenzoyl)-5-methoxy-3-methyl-1H-indol-2-yl]propanamide; Homo sapiens [Liedtke 2013]
- N-(4-bromobenzene-1-sulfonyl)-2-[1-(4-chlorobenzoyl)-5-methoxy-1H-indol-3-yl]acetamide; Homo sapiens [Liedtke 2013]
- N-(4-chlorobenzoyl)-melatonin; Homo sapiens [Liedtke 2013]
- N-[2,5-bis(trifluoromethyl)benzene-1-sulfonyl]-2-[1-(4-chlorobenzoyl)-5-methoxy-1H-indol-3-yl]acetamide; Homo sapiens [Liedtke 2013]
- N-benzoylanthranilic acid; Homo sapiens [Liedtke 2013]
- NaCN (1 mM, 50% inhibition); Cavia porcellus [Endahl 1960]
- naringenin (0.010 mM, 50% inhibition, oxidation of androstandiol); Homo sapiens [Krazeisen 2001]
- noranhydroicaritin; Oryctolagus cuniculus [Endo 2013]
- p-chloromercuribenzoate (0.1 mM, complete inhibition); Cavia porcellus [Endahl 1960]
- p-coumaric acid; Homo sapiens [Zang 2015]
- Phenolphthalein; Oryctolagus cuniculus, Mesocricetus auratus [Endo 2013, Endo 2015]
- quercetin; Oryctolagus cuniculus [Endo 2013]
- quercetin (0.009 mM, 50% inhibition, reduction of androst-4-ene-3,17-dione, 0.005 mM, oxidation of androstanediol); Homo sapiens [Krazeisen 2001]
- quercitrin; Oryctolagus cuniculus [Endo 2013]
- Sodium amytal (10 mM, 25% inhibition); Cavia porcellus [Endahl 1960]
- stilboestrol (0.010 mM, 61% inhibition); Mesocricetus auratus [Ohmura 1990]
- tert-butyl(2E)-3-[3-(3-methylbut-2-en-1-yl)-4-[(3-phenylpropanoyl)oxy]phenyl]prop-2-enoate; Homo sapiens [Zang 2015]
- thiazolidinedione; Homo sapiens [Liedtke 2013]
- Triton X-100 (immediate loss of 60-70% activity, remaining activity is stable for 4 days, competitive vs. testosterone, non-competitive vs. NAD+); Cavia porcellus [Blomquist 1977]
- zearalenone (0.004 mM, 50% inhibition, reduction of androst-4-ene-3,17-dione, 0.002 mM, oxidation of androstanediol); Homo sapiens [Krazeisen 2001]
- zearalenone (competitive; competitive); Oryctolagus cuniculus [Endo 2013]
- ZnCl2 (10 mM, 10% inhibition); Cavia porcellus [Endahl 1960]

Ki:
- 0.000024 mM for ikarisoside A (pH 7.4, 25°C, recombinant enzyme); Oryctolagus cuniculus [Endo 2013]
- 0.000107 mM for 2-(2,4-dioxo-1,3-thiazolidin-5-yl)-N-(2-hydroxyphenyl)acetamide (pH 7.0, temperature not specified in the publication); Homo sapiens [Brozic 2012]
- 0.00038 mM for quercitrin (pH 7.4, 25°C, recombinant enzyme); Oryctolagus cuniculus [Endo 2013]
- 0.00056 mM for hinokitiol (pH 7.4, 25°C, recombinant enzyme); Oryctolagus cuniculus [Endo 2013]
- 0.0007 mM for noranhydroicaritin (pH 7.4, 25°C, recombinant enzyme); Oryctolagus cuniculus [Endo 2013]
- 0.00273 mM for 3a-phenyl-2,3,3a,4-tetrahydro-1H-pyrrolo[1,2-a]benzimidazol-1-one (pH 7.0, temperature not specified in the publication); Homo sapiens [Brozic 2012]
- 0.0029 mM for Hexestrol (pH 7.4, 25°C, recombinant enzyme); Oryctolagus cuniculus [Endo 2013]
- 0.003 mM for zearalenone (pH 7.4, 25°C, recombinant enzyme); Oryctolagus cuniculus [Endo 2013]

IC50:
- 0.00007 mM for 3-[1-(4-chlorobenzoyl)-3-ethyl-5-methoxy-1H-indol-2-yl]propanoic acid (110 mM Tris-HCl buffer, 37°C, pH not specified in the publication); Homo sapiens [Liedtke 2013]
- 0.00007 mM for [1-(4-chlorobenzoyl)-5-methoxy-2-propyl-1H-indol-3-yl]acetic acid (111 mM Tris-HCl buffer, 37°C, pH not specified in the publication); Homo sapiens [Liedtke 2013]
- 0.00009 mM for 3-[1-(4-chlorobenzoyl)-3-ethyl-5-methoxy-1H-indol-2-yl]propanoic acid (100 mM Tris-HCl buffer, 37°C, pH not specified in the publication); Homo sapiens [Liedtke 2013]
- 0.0001 mM for (2E)-3-[3-(3-methylbut-2-en-1-yl)-4-[(3-phenylpropanoyl)oxy]phenyl]prop-2-enoic acid (pH 7.0, 37°C); Homo sapiens [Zang 2015]
- 0.0001 mM for indomethacin (100 mM Tris-HCl buffer, 37°C, pH not specified in the publication); Homo sapiens [Liedtke 2013]
- 0.00012 mM for 3-[1-(4-chlorobenzoyl)-5-methoxy-3-methyl-1H-indol-2-yl]-2,2-dimethylpropanoic acid (100 mM Tris-HCl buffer, 37°C, pH not specified in the publication); Homo sapiens [Liedtke 2013]
- 0.00012 mM for [1-[4-(chloromethyl)benzoyl]-5-methoxy-2-methyl-1H-indol-3-yl]acetic acid (100 mM Tris-HCl buffer, 37°C, pH not specified in the publication); Homo sapiens [Liedtke 2013]
- 0.00013 mM for 3-[1-(4-chlorobenzoyl)-5-methoxy-3-methyl-1H-indol-2-yl]propanoic acid (100 mM Tris-HCl buffer, 37°C, pH not specified in the publication); Homo sapiens [Liedtke 2013]
- 0.00013 mM for ikarisoside A (pH 7.4, 25°C, recombinant enzyme); Oryctolagus cuniculus [Endo 2013]
- 0.00014 mM for [5-methoxy-1-(4-methoxybenzoyl)-2-methyl-1H-indol-3-yl]acetic acid (100 mM Tris-HCl buffer, 37°C, pH not specified in the publication); Homo sapiens [Liedtke 2013]
- 0.00015 mM for 3-[1-(4-chlorobenzoyl)-2-ethyl-5-methoxy-1H-indol-3-yl]propanoic acid (100 mM Tris-HCl buffer, 37°C, pH not specified in the publication); Homo sapiens [Liedtke 2013]
- 0.00015 mM for 4-[1-(4-chlorobenzoyl)-5-methoxy-3-methyl-1H-indol-2-yl]butanoic acid (100 mM Tris-HCl buffer, 37°C, pH not specified in the publication); Homo sapiens [Liedtke 2013]
- 0.00016 mM for 9-(4-chlorobenzoyl)-6-methoxy-2,3,4,9-tetrahydro-1H-carbazole-3-carboxylic acid (100 mM Tris-HCl buffer, 37°C, pH not specified in the publication); Homo sapiens [Liedtke 2013]
- 0.00016 mM for [5-methoxy-2-methyl-1-(4-methylbenzoyl)-1H-indol-3-yl]acetic acid (100 mM Tris-HCl buffer, 37°C, pH not specified in the publication); Homo sapiens [Liedtke 2013]
- 0.00021 mM for 2-[1-(4-chlorobenzoyl)-5-methoxy-1H-indol-3-yl]-N-(trifluoromethanesulfonyl)acetamide (100 mM Tris-HCl buffer, 37°C, pH not specified in the publication); Homo sapiens [Liedtke 2013]
- 0.000213 mM for 2-(2,4-dioxo-1,3-thiazolidin-5-yl)-N-(2-hydroxyphenyl)acetamide (pH 7.0, temperature not specified in the publication); Homo sapiens [Brozic 2012]
- 0.00022 mM for 3-[1-(4-chlorobenzoyl)-5-methoxy-2-methyl-1H-indol-3-yl]propanoic acid (100 mM Tris-HCl buffer, 37°C, pH not specified in the publication); Homo sapiens [Liedtke 2013]
- 0.00025 mM for [1-(4-chlorobenzoyl)-5-fluoro-2-methyl-1H-indol-3-yl]acetic acid (100 mM Tris-HCl buffer, 37°C, pH not specified in the publication); Homo sapiens [Liedtke 2013]
- 0.00027 mM for [5-methoxy-2-methyl-1-[4-(trifluoromethyl)benzoyl]-1H-indol-3-yl]acetic acid (100 mM Tris-HCl buffer, 37°C, pH not specified in the publication); Homo sapiens [Liedtke 2013]
- 0.000279 mM for 6-methoxy-9-[3-(trifluoromethyl)benzoyl]-2,3,4,9-tetrahydro-1H-carbazole-3-carboxylic acid (100 mM Tris-HCl buffer, 37°C, pH not specified in the publication); Homo sapiens [Liedtke 2013]
- 0.00029 mM for 3-[1-(4-chlorobenzoyl)-5-fluoro-2-methyl-1H-indol-3-yl]propanoic acid (100 mM Tris-HCl buffer, 37°C, pH not specified in the publication); Homo sapiens [Liedtke 2013]
- 0.00029 mM for 3-[1-(4-chlorobenzoyl)-5-methoxy-3-methyl-1H-indol-2-yl]-2-methylpropanoic acid (100 mM Tris-HCl buffer, 37°C, pH not specified in the publication); Homo sapiens [Liedtke 2013]
- 0.00034 mM for 3-[1-(4-chlorobenzoyl)-5-methoxy-3-methyl-1H-indol-2-yl]-N-(methanesulfonyl)propanamide (100 mM Tris-HCl buffer, 37°C, pH not specified in the publication); Homo sapiens [Liedtke 2013]
- 0.00034 mM for 9-(4-chlorobenzoyl)-6-methoxy-2,3,4,9-tetrahydro-1H-carbazole-2-carboxylic acid (100 mM Tris-HCl buffer, 37°C, pH not specified in the publication); Homo sapiens [Liedtke 2013]
- 0.0004 mM for ikarisoside A (pH 7.4, 25°C, recombinant mutant Y118F/F310I enzyme); Oryctolagus cuniculus [Endo 2013]
- 0.00044 mM for (2E)-3-[4-(acetyloxy)-3-(3-methylbut-2-en-1-yl)phenyl]prop-2-enoic acid (pH 7.0, 37°C); Homo sapiens [Zang 2015]
- 0.00049 mM for ikarisoside A (pH 7.4, 25°C, recombinant mutant Y118F enzyme); Oryctolagus cuniculus [Endo 2013]
- 0.0005 mM for [1-(4-chlorobenzoyl)-5-fluoro-1H-indol-3-yl]acetic acid (100 mM Tris-HCl buffer, 37°C, pH not specified in the publication); Homo sapiens [Liedtke 2013]
- 0.00065 mM for Phenolphthalein (pH 7.4, 25°C, recombinant enzyme); Mesocricetus auratus [Endo 2015]
- 0.00071 mM for [1-(4-fluorobenzoyl)-5-methoxy-2-methyl-1H-indol-3-yl]acetic acid (100 mM Tris-HCl buffer, 37°C, pH not specified in the publication); Homo sapiens [Liedtke 2013]
- 0.00074 mM for 2-[1-(4-chlorobenzoyl)-5-methoxy-2-methyl-1H-indol-3-yl]-N-(trifluoromethanesulfonyl)acetamide (100 mM Tris-HCl buffer, 37°C, pH not specified in the publication); Homo sapiens [Liedtke 2013]
- 0.00096 mM for (E)-3-(3-((3-phenylpropanoyl)oxy)phenyl)acrylic acid (pH 7.0, 37°C); Homo sapiens [Zang 2015]
- 0.00096 mM for [1-(4-chlorobenzoyl)-5-methoxy-1H-indol-3-yl]acetic acid (100 mM Tris-HCl buffer, 37°C, pH not specified in the publication); Homo sapiens [Liedtke 2013]
- 0.00108 mM for [5-methoxy-1-[4-(trifluoromethyl)benzoyl]-1H-indol-3-yl]acetic acid (110 mM Tris-HCl buffer, 37°C, pH not specified in the publication); Homo sapiens [Liedtke 2013]
- 0.00111 mM for 2-[1-(4-chlorobenzoyl)-5-methoxy-1H-indol-3-yl]-N-(4-cyanobenzene-1-sulfonyl)acetamide (100 mM Tris-HCl buffer, 37°C, pH not specified in the publication); Homo sapiens [Liedtke 2013]
- 0.00111 mM for 3-[1-(4-chlorobenzoyl)-5-methoxy-3-methyl-1H-indol-2-yl]-N-[4-(trifluoromethyl)benzene-1-sulfonyl]propanamide (100 mM Tris-HCl buffer, 37°C, pH not specified in the publication); Homo sapiens [Liedtke 2013]
- 0.00119 mM for 2-[1-(4-chlorobenzoyl)-5-methoxy-1H-indol-3-yl]-N-(naphthalene-2-sulfonyl)acetamide (100 mM Tris-HCl buffer, 37°C, pH not specified in the publication); Homo sapiens [Liedtke 2013]
- 0.00144 mM for 3-[1-(4-chlorobenzoyl)-5-methoxy-3-methyl-1H-indol-2-yl]-N-(trifluoromethanesulfonyl)propanamide (100 mM Tris-HCl buffer, 37°C, pH not specified in the publication); Homo sapiens [Liedtke 2013]
- 0.00194 mM for N-[2,5-bis(trifluoromethyl)benzene-1-sulfonyl]-2-[1-(4-chlorobenzoyl)-5-methoxy-1H-indol-3-yl]acetamide (100 mM Tris-HCl buffer, 37°C, pH not specified in the publication); Homo sapiens [Liedtke 2013]
- 0.002 mM for hinokitiol (pH 7.4, 25°C, recombinant enzyme); Oryctolagus cuniculus [Endo 2013]
- 0.00207 mM for 2-[1-(4-chlorobenzoyl)-5-methoxy-1H-indol-3-yl]-N-[4-(trifluoromethyl)benzene-1-sulfonyl]acetamide (100 mM Tris-HCl buffer, 37°C, pH not specified in the publication); Homo sapiens [Liedtke 2013]
- 0.00209 mM for N-(4-acetylbenzene-1-sulfonyl)-2-[1-(4-chlorobenzoyl)-5-methoxy-1H-indol-3-yl]acetamide (100 mM Tris-HCl buffer, 37°C, pH not specified in the publication); Homo sapiens [Liedtke 2013]
- 0.0022 mM for noranhydroicaritin (pH 7.4, 25°C, recombinant enzyme); Oryctolagus cuniculus [Endo 2013]
- 0.00223 mM for [5-fluoro-2-methyl-1-[3-(trifluoromethyl)benzoyl]-1H-indol-3-yl]acetic acid (100 mM Tris-HCl buffer, 37°C, pH not specified in the publication); Homo sapiens [Liedtke 2013]
- 0.00224 mM for methyl [5-methoxy-1-(4-methoxybenzoyl)-2-methyl-1H-indol-3-yl]acetate (100 mM Tris-HCl buffer, 37°C, pH not specified in the publication); Homo sapiens [Liedtke 2013]
- 0.0023 mM for (Z/E)-3-(4-((3-phenylpropanoyl)oxy)phenyl)acrylic acid (pH 7.0, 37°C); Homo sapiens [Zang 2015]
- 0.0024 mM for 5-methoxy-3-(2-oxobutyl)-1H-indole-1-carboxylic acid (100 mM Tris-HCl buffer, 37°C, pH not specified in the publication); Homo sapiens [Liedtke 2013]
- 0.0024 mM for quercitrin (pH 7.4, 25°C, recombinant enzyme); Oryctolagus cuniculus [Endo 2013]
- 0.00244 mM for [5-methoxy-2-methyl-1-[3-(trifluoromethyl)benzoyl]-1H-indol-3-yl]acetic acid (100 mM Tris-HCl buffer, 37°C, pH not specified in the publication); Homo sapiens [Liedtke 2013]
- 0.0025 mM for 3-[1-(4-chlorobenzoyl)-5-methoxy-3-methyl-1H-indol-2-yl]-N-[4-(trifluoromethoxy)benzene-1-sulfonyl]propanamide (110 mM Tris-HCl buffer, 37°C, pH not specified in the publication); Homo sapiens [Liedtke 2013]
- 0.0025 mM for quercitrin (pH 7.4, 25°C, recombinant enzyme); Oryctolagus cuniculus [Endo 2013]
- 0.00252 mM for 2-[1-(4-chlorobenzoyl)-5-methoxy-1H-indol-3-yl]-N-(4-phenoxybenzene-1-sulfonyl)acetamide (100 mM Tris-HCl buffer, 37°C, pH not specified in the publication); Homo sapiens [Liedtke 2013]
- 0.00254 mM for 3-[1-(4-chlorobenzoyl)-5-methoxy-3-methyl-1H-indol-2-yl]-N-(naphthalene-2-sulfonyl)propanamide (100 mM Tris-HCl buffer, 37°C, pH not specified in the publication); Homo sapiens [Liedtke 2013]
- 0.0026 mM for hinokitiol (pH 7.4, 25°C, recombinant mutant Y118F/F310I enzyme); Oryctolagus cuniculus [Endo 2013]
- 0.00265 mM for 2-[1-(4-chlorobenzoyl)-5-methoxy-1H-indol-3-yl]-N-[3-(trifluoromethyl)benzene-1-sulfonyl]acetamide (100 mM Tris-HCl buffer, 37°C, pH not specified in the publication); Homo sapiens [Liedtke 2013]
- 0.00265 mM for N-(4-acetylbenzene-1-sulfonyl)-3-[1-(4-chlorobenzoyl)-5-methoxy-3-methyl-1H-indol-2-yl]propanamide (100 mM Tris-HCl buffer, 37°C, pH not specified in the publication); Homo sapiens [Liedtke 2013]
- 0.00311 mM for 3-[1-(4-chlorobenzoyl)-5-methoxy-3-methyl-1H-indol-2-yl]-N-(4-methylbenzene-1-sulfonyl)propanamide (100 mM Tris-HCl buffer, 37°C, pH not specified in the publication); Homo sapiens [Liedtke 2013]
- 0.0032 mM for hinokitiol (pH 7.4, 25°C, recombinant enzyme); Mesocricetus auratus [Endo 2015]
- 0.00325 mM for 3-[1-(4-chlorobenzoyl)-5-methoxy-3-methyl-1H-indol-2-yl]-N-(2-methylbenzene-1-sulfonyl)propanamide (100 mM Tris-HCl buffer, 37°C, pH not specified in the publication); Homo sapiens [Liedtke 2013]
- 0.00356 mM for (4-chlorophenyl)(5-methoxy-2-methyl-1H-indol-1-yl)methanone (100 mM Tris-HCl buffer, 37°C, pH not specified in the publication); Homo sapiens [Liedtke 2013]
- 0.00373 mM for 2-[1-(4-chlorobenzoyl)-5-methoxy-1H-indol-3-yl]-N-(5-chlorothiophene-2-sulfonyl)acetamide (100 mM Tris-HCl buffer, 37°C, pH not specified in the publication); Homo sapiens [Liedtke 2013]
- 0.00397 mM for N-(4-bromobenzene-1-sulfonyl)-2-[1-(4-chlorobenzoyl)-5-methoxy-1H-indol-3-yl]acetamide (100 mM Tris-HCl buffer, 37°C, pH not specified in the publication); Homo sapiens [Liedtke 2013]
- 0.00469 mM for 3-[1-(4-chlorobenzoyl)-5-methoxy-3-methyl-1H-indol-2-yl]-N-[4-(propan-2-yl)benzene-1-sulfonyl]propanamide (100 mM Tris-HCl buffer, 37°C, pH not specified in the publication); Homo sapiens [Liedtke 2013]
- 0.0047 mM for (2E)-3-prop-2-enoic acid (pH 7.0, 37°C); Homo sapiens [Zang 2015]
- 0.00496 mM for [1-(4-fluorobenzoyl)-5-methoxy-1H-indol-3-yl]acetic acid (100 mM Tris-HCl buffer, 37°C, pH not specified in the publication); Homo sapiens [Liedtke 2013]
- 0.00507 mM for 9-(4-chlorobenzoyl)-N-(methanesulfonyl)-6-methoxy-2,3,4,9-tetrahydro-1H-carbazole-3-carboxamide (100 mM Tris-HCl buffer, 37°C, pH not specified in the publication); Homo sapiens [Liedtke 2013]
- 0.00521 mM for [5-methoxy-1-[3-(trifluoromethyl)benzoyl]-1H-indol-3-yl]acetic acid (111 mM Tris-HCl buffer, 37°C, pH not specified in the publication); Homo sapiens [Liedtke 2013]
- 0.00546 mM for 3a-phenyl-2,3,3a,4-tetrahydro-1H-pyrrolo[1,2-a]benzimidazol-1-one (pH 7.0, temperature not specified in the publication); Homo sapiens [Brozic 2012]
- 0.00553 mM for 3-[1-(4-chlorobenzoyl)-5-methoxy-3-methyl-1H-indol-2-yl]-N-(methanesulfonyl)-2-methylpropanamide (100 mM Tris-HCl buffer, 37°C, pH not specified in the publication); Homo sapiens [Liedtke 2013]
- 0.00564 mM for methyl [1-(4-chlorobenzoyl)-5-methoxy-2-methyl-1H-indol-3-yl]acetate (100 mM Tris-HCl buffer, 37°C, pH not specified in the publication); Homo sapiens [Liedtke 2013]
- 0.0058 mM for 2-[1-(4-chlorobenzoyl)-5-methoxy-1H-indol-3-yl]-N-(4-methoxybenzene-1-sulfonyl)acetamide (111 mM Tris-HCl buffer, 37°C, pH not specified in the publication); Homo sapiens [Liedtke 2013]
- 0.0063 mM for (2E)-3-[4-(benzoyloxy)phenyl]prop-2-enoic acid (pH 7.0, 37°C); Homo sapiens [Zang 2015]
- 0.00634 mM for 2-[1-(4-chlorobenzoyl)-5-methoxy-1H-indol-3-yl]-N-[4-(propan-2-yl)benzene-1-sulfonyl]acetamide (110 mM Tris-HCl buffer, 37°C, pH not specified in the publication); Homo sapiens [Liedtke 2013]
- 0.0064 mM for noranhydroicaritin (pH 7.4, 25°C, recombinant enzyme); Oryctolagus cuniculus [Endo 2013]
- 0.007 mM for Phenolphthalein (pH 7.4, 25°C, recombinant enzyme); Oryctolagus cuniculus [Endo 2013]
- 0.00754 mM for methyl [5-methoxy-2-methyl-1-(4-methylbenzoyl)-1H-indol-3-yl]acetate (110 mM Tris-HCl buffer, 37°C, pH not specified in the publication); Homo sapiens [Liedtke 2013]
- 0.00759 mM for methyl [5-methoxy-1-(4-methoxybenzoyl)-2-methyl-1H-indol-3-yl]acetate (100 mM Tris-HCl buffer, 37°C, pH not specified in the publication); Homo sapiens [Liedtke 2013]
- 0.00786 mM for 2-[1-(4-chlorobenzoyl)-5-methoxy-1H-indol-3-yl]-N-(4-fluorobenzene-1-sulfonyl)acetamide (100 mM Tris-HCl buffer, 37°C, pH not specified in the publication); Homo sapiens [Liedtke 2013]
- 0.0086 mM for (2E)-3-[4-(acetyloxy)-3-(3-methylbut-2-en-1-yl)phenyl]prop-2-enoate (pH 7.0, 37°C); Homo sapiens [Zang 2015]
- 0.00882 mM for 2-[1-(4-chlorobenzoyl)-5-methoxy-1H-indol-3-yl]-N-(2-methylbenzene-1-sulfonyl)acetamide (100 mM Tris-HCl buffer, 37°C, pH not specified in the publication); Homo sapiens [Liedtke 2013]
- 0.009 mM for Hexestrol (pH 7.4, 25°C, recombinant enzyme); Oryctolagus cuniculus [Endo 2013]
- 0.009 mM for ikarisoside A (pH 7.4, 25°C, recombinant enzyme); Oryctolagus cuniculus [Endo 2013]

References:
[Ohmura 1990] Ohmura, M.; Hara, A.; Nakagawa, M.; Sawada, H. Demonstration of 3alpha(17beta)-hydroxysteroid dehydrogenase distinct from 3alpha-hydroxysteroid dehydrogenase in hamster liver (1990), Biochem. J., 266, 583-589.
[Sawada 1991] Sawada, H.; Hara, A.; Ohmura, M.; Nakayama, T.; Deyashi, Y. Kinetic and stereochemical characterization of hamster liver 3alpha-hydroxysteroid dehydrogenase and 3alpha(17beta)-hydroxysteroid dehydrogenase (1991), J. Biochem., 109, 770-775.
[Krazeisen 2001] Krazeisen, A.; Breitling, R.; M๖ller, G.; Adamski, J. Phytoestrogens inhibit human 17beta-hydroxysteroid dehydrogenase type 5 (2001), Mol. Cell. Endocrinol., 171, 151-162.
[Stupans 2000] Stupans, I.; Kong, S.; Kirlich, S.; McKinnon, R.A.; Murray, M. Testosterone dehydrogenase activity in koala liver: characterization of cofactor and steroid substrate differences (2000), Comp. Biochem. Physiol. B, 125, 245-250.
[Blomquist 1977] Blomquist, C.H.; Kotts, C.E.; Hakanson, E.Y. Microsomal 17beta-hydroxysteroid dehydrogenase of guinea pig liver: detergent solubilization and a comparison of kinetic and stability properties of bound and solubilized forms (1977), J. Steroid Biochem., 8, 193-198.
[Markert 1975] Markert, C.; Träger, L. Enzyminduktion bei Streptomyces hydrogenans, V. Charakterisierung der Testosteron-17beta-Dehydrogenase und ihre Induktion durch Steroide (1975), Hoppe-Seyler's Z. Physiol. Chem., 356, 1843-1852.
[Endahl 1960] Endahl, G.L.; Kochakian, C.D.; Hamm, D. Separation of a triphosphopyridine nucleotide-specific from a diphosphopyridine nucleotide-specific 17beta-hydroxy-(testosterone)dehydrogenase of guinea pig liver (1960), J. Biol. Chem., 235, 2793-2796.
[Ngatcha 2006] Ngatcha, B.T.; Laplante, Y.; Labrie, F.; Luu-The, V.; Poirier, D. 3beta-Alkyl-androsterones as inhibitors of type 3 17beta-hydroxysteroid dehydrogenase: inhibitory potency in intact cells, selectivity towards isoforms 1, 2, 5 and 7, binding affinity for steroid receptors, and proliferative/antiproliferative activities on AR+ and ER+ cell lines (2006), Mol. Cell. Endocrinol., 248, 225-232.
[Jackson 2012] Jackson, V.J.; Yosaatmadja, Y.; Flanagan, J.U.; Squire, C.J. Structure of AKR1C3 with 3-phenoxybenzoic acid bound (2012), Acta Crystallogr. Sect. F, 68, 409-413.
[Adeniji 2011] Adeniji, A.O.; Twenter, B.M.; Byrns, M.C.; Jin, Y.; Winkler, J.D.; Penning, T.M. Discovery of substituted 3-(phenylamino)benzoic acids as potent and selective inhibitors of type 5 17beta-hydroxysteroid dehydrogenase (AKR1C3) (2011), Bioorg. Med. Chem. Lett., 21, 1464-1468.
[Chen 2012] Chen, M.; Adeniji, A.O.; Twenter, B.M.; Winkler, J.D.; Christianson, D.W.; Penning, T.M. Crystal structures of AKR1C3 containing an N-(aryl)amino-benzoate inhibitor and a bifunctional AKR1C3 inhibitor and androgen receptor antagonist. Therapeutic leads for castrate resistant prostate cancer (2012), Bioorg. Med. Chem. Lett., 22, 3492-3497.
[Sinreih 2012] Sinreih, M.; Sosic, I.; Beranic, N.; Turk, S.; Adeniji, A.O.; Penning, T.M.; Rizner, T.L.; Gobec, S. N-Benzoyl anthranilic acid derivatives as selective inhibitors of aldo-keto reductase AKR1C3 (2012), Bioorg. Med. Chem. Lett., 22, 5948-5951.
[Heinrich 2013] Heinrich, D.M.; Flanagan, J.U.; Jamieson, S.M.; Silva, S.; Rigoreau, L.J.; Trivier, E.; Raynham, T.; Turnbull, A.P.; Denny, W.A. Synthesis and structure-activity relationships for 1-(4-(piperidin-1-ylsulfonyl)phenyl)pyrrolidin-2-ones as novel non-carboxylate inhibitors of the aldo-keto reductase enzyme AKR1C3 (2013), Eur. J. Med. Chem., 62, 738-744.
[Gazvoda 2013] Gazvoda, M.; Beranic, N.; Turk, S.; Burja, B.; Kocevar, M.; Rizner, T.L.; Gobec, S.; Polanc, S. 2,3-diarylpropenoic acids as selective non-steroidal inhibitors of type-5 17?-hydroxysteroid dehydrogenase (AKR1C3) (2013), Eur. J. Med. Chem., 62, 89-97.
[Brozic 2012] Brozic, P.; Turk, S.; Adeniji, A.O.; Konc, J.; Janezic, D.; Penning, T.M.; Lanisnik Rizner, T.; Gobec, S. Selective inhibitors of aldo-keto reductases AKR1C1 and AKR1C3 discovered by virtual screening of a fragment library (2012), J. Med. Chem., 55, 7417-7424.
[Liedtke 2013] Liedtke, A.J.; Adeniji, A.O.; Chen, M.; Byrns, M.C.; Jin, Y.; Christianson, D.W.; Marnett, L.J.; Penning, T.M. Development of potent and selective indomethacin analogues for the inhibition of AKR1C3 (Type 5 17beta-hydroxysteroid dehydrogenase/prostaglandin F synthase) in castrate-resistant prostate cancer (2013), J. Med. Chem., 56, 2429-2446.
[Endo 2013] Endo, S.; Matsunaga, T.; Fujimoto, A.; Kumada, S.; Arai, Y.; Miura, Y.; Mikamo, H.; El-Kabbani, O.; Yamano, S.; Iinuma, M.; Hara, A. Characterization of rabbit morphine 6-dehydrogenase and two NAD+-dependent 3alpha(17beta)-hydroxysteroid dehydrogenases (2013), Arch. Biochem. Biophys., 529, 131-139.
[Zang 2015] Zang, T.; Verma, K.; Chen, M.; Jin, Y.; Trippier, P.C.; Penning, T.M. Screening baccharin analogs as selective inhibitors against type 5 17beta-hydroxysteroid dehydrogenase (AKR1C3) (2015), Chem. Biol. Interact., 234, 339-348.
[Endo 2015] Endo, S.; Noda, M.; Ikari, A.; Tatematsu, K.; El-Kabbani, O.; Hara, A.; Kitade, Y.; Matsunaga, T. Characterization of hamster NAD+-dependent 3(17)beta-hydroxysteroid dehydrogenase belonging to the aldo-keto reductase 1C subfamily (2015), J. Biochem., 158, 425-434.